A1BG-AS1 (Homo sapiens): relations recorded in Comparative Toxicogenomics Database

A1BG-AS1 is affected by N,N-diethyl-m-toluamide [PMID 28991164]; acrylamide [PMID 32763439]; fipronil [PMID 28991164]; valproic acid [PMID 29154799].